Organism: Saccharomyces cerevisiae S288C
EC: 2.3.1.7
Location: Cytoplasm
General function: Involved in acyltransferase activity
Specific function: Involved in the shutteling of acetyl-CoA in the cell

## Pathways
Fatty acid metabolism (PW002460); Fatty acid metabolism (ec00071)

## Reactions
Palmityl-CoA + (R)-Carnitine <=> Hexadecanoylcarnitine + Coenzyme A
(R)-Carnitine + Acetyl-CoA <=> O-acetylcarnitinium + Coenzyme A

## Metabolites
Coenzyme A; L-Carnitine; Palmityl-CoA; Acetyl-CoA; L-Acetylcarnitine; S-Adenosyl-L-methionine; (R)-Carnitine; O-acetylcarnitinium; Hexadecanoylcarnitine

## Gene Ontology
Function: transferase activity; transferase activity, transferring acyl groups; transferase activity, transferring acyl groups other than amino-acyl groups; acyltransferase activity; catalytic activity

## References
PMID 9169868, PMID 11329169, PMID 14562095, PMID 14562106, PMID 17563356, PMID 18427809, PMID 18407956

Protein: Carnitine O-acetyltransferase YAT2 (YAT2, YER024W, UniProt P40017)